MNXR187459: reaction in the MetaNetX namespace

Reaction: Coelenteramides (MNXM1091450) = CPD-20235 (MNXM1091469) + GFP (MNXM1101080)
Not balanced or not checked.

The same reaction in each source database:
- ModelSEED rxn47467: H+ + GFP + CPD-20235 = Coelenteramides
